4-Bromophenol-2,3-epoxide (cpd10542) in ModelSEED biochemistry

formula C6H5BrO2, charge 0, mass 188.0; SMILES O=C1CC=C(Br)C2OC12; InChIKey AXBNSRXSRRJVIX-UHFFFAOYSA-N

KEGG C14845

Formed in:
- NADPH + O2 + H+ + 4-Bromophenol => H2O + NADP + 4-Bromophenol-2,3-epoxide (rxn04878, EC 1.14.14.1)
Consumed in:
- 4-Bromophenol-2,3-epoxide <=> 4-Bromocatechol (rxn04879)